Pathway figure: Nodal pathway activity in the determination of L–R asymmetry
Paper: Left–right asymmetry: cilia stir up new surprises in the node. Deepak Babu, et al. Open Biol. 2013 May;3(5):130052. PMC3866868, F2
Candidate Homo sapiens genes, from OCR of the figure and alias matching: LEFTY2, NODAL, PITX2

Caption: Nodal pathway activity in the determination of L–R asymmetry. A simplified schematic depicting asymmetric Nodal expression in the node, and the essential elements of asymmetric Nodal signalling in the left LPM.
